xpo1a (ZFIN:ZDB-GENE-050309-201)
GO-CAM causal activity model. Organism: Danio rerio.

Annotated activities:
- xpo1a acts causally upstream of or within brain development [mutant phenotype: PMID 27699255]